The C4-dicarboxylate Uptake C (DcuC) Family (TC 2.A.61)
=======================================================

Transporter Classification Database family. Class 2: Electrochemical Potential-driven Transporters; subclass 2.A: Porters (uniporters, symporters, antiporters). Superfamily: IT Superfamily.

A single functionally characterized protein comprises the DcuC family. This is an anaerobic C4-dicarboxylate transporter (DcuC) of E. coli. A paralogue is encoded on the E. coli genome (455 amino acyl residues; 10 putative TMSs; spP45428), and a homologue is probably present in Haemophilus influenzae. The latter is included in the SwissProt database as two distinct but adjacent ORFs, HI0586 (145 aas; 4 putative TMSs; spP44019) and HI0585 (279 aas; 6 putative TMSs; spP44018). These two putative ORFs may be the N- and C-terminal parts of a single protein, respectively.

The DcuC protein is induced only under anaerobic conditions and is not repressed by glucose. It may therefore function as a succinate efflux system during anaerobic glucose fermentation. However, when overexpressed, it can replace either DcuA or DcuB in catalyzing fumarate-succinate exchange and fumarate uptake.

The reactions probably catalyzed by the E. coli DcuC protein are: C4-dicarboxylate (out) + nH+ (out) → C4-dicarboxylate (in) + nH+ (in) and C4-dicarboxylate1 (out) + C4-dicarboxylate2 (in) ⇌ C4-dicarboxylate1 (in) + C4-dicarboxylate2 (out)